Organism: Homo sapiens

Regulation collected from pathway and interaction resources:
- CHEK2 (Serine/threonine-protein kinase Chk2) acts on [this gene product] [PhosphoSite; PMID 34077757]
- CHKA (Choline kinase alpha) inhibits [this gene product] [SIGNOR, iPTMnet; PMID 34929314]
- Signalling regulators without a cited paper, each activates [this gene product]: ARNT, HIF1A [Wang]
- PPARG (Peroxisome proliferator-activated receptor gamma) induces transcription of [this gene product] [ARACNe-GTEx, ExTRI, GEREDB, KEGG, NTNU.Curated, ReMap, TRRUST, DoRothEA confidence A; PMID 11420178, 14671211, 15764152, 15827101, 16403437, 17322100, 19383873, 19571381, 20030713, 20950277]
- PPARA (Peroxisome proliferator-activated receptor alpha) activates (majority of sources) or inhibits [this gene product] [ExTRI, GEREDB, NTNU.Curated, SIGNOR, TRRUST, DoRothEA confidence D; PMID 16282640, 17150915, 20030713, 20950277]
- PPARD (Peroxisome proliferator-activated receptor delta) induces transcription of [this gene product] [ExTRI, NTNU.Curated; PMID 20516370, 21750705]
- AR (Androgen receptor) regulates transcription of [this gene product] [HTRIdb; PMID 20610535]
- HIF1A (Hypoxia-inducible factor 1-alpha) regulates transcription of [this gene product] [HOCOMOCO, HTRIdb, JASPAR, RegNetwork, TRED, DoRothEA confidence C; PMID 19828020]
- PGR (Progesterone receptor) induces transcription of [this gene product] [ExTRI, NTNU.Curated; PMID 22272226]
- Transcription factors without a cited paper, each regulates transcription of [this gene product]: RXRA [KEGG, ReMap, DoRothEA confidence B]
- Phosphorylation at Tyr232 by CHKA [SIGNOR; PMID 34929314]; CHEK2 [PhosphoSite]
- Binding partners, no direction known: ABHD5 [HINT, HPRD, HuRI; PMID 15136565]

Intercellular roles and location: ecm, extracellular, intracellular

Target: PLIN2
Identifier: Q99541
Protein name: Perilipin-2